# C1y-C1z:*-O1a:C1d+C1x+C1z-C1d+C1x+C1z
KEGG reaction class RC01222 (atom-type changes at the reaction centre, the different atoms and the matched atoms)

## Substrate-product pairs
- 17alpha,20alpha-Dihydroxycholesterol / 20alpha-Hydroxycholesterol

## Reactions
- 20alpha-Hydroxycholesterol + [Reduced NADPH---hemoprotein reductase] + Oxygen <=> 17alpha,20alpha-Dihydroxycholesterol + [Oxidized NADPH---hemoprotein reductase] + H2O (R04853)

## Pathways
- Steroid hormone biosynthesis (rn00140)

## Orthologs
- steroid 17alpha-monooxygenase / 17alpha-hydroxyprogesterone deacetylase [EC:1.14.14.19 1.14.14.32] (K00512)
